MRC2 (mannose receptor, C type 2)
Signalling relations curated in SPIKE. Organism: Homo sapiens.

- Interacts with: NDEL1 (Y2H) [PMID 17043677, 17145710]